Transcription factor: NR1D1 (nuclear receptor subfamily 1 group D member 1)
Species: Homo sapiens
Database: HTRIdb
Content: experimentally verified transcription factor binding to human genes, grouped by technique and paper

Chromatin Immunoprecipitation, PMID 18511497 (1):
- TLR4 (toll like receptor 4)
